Schematic Representation of Ser Biosynthesis in Plants and Connections with the  Cycle.The enzymes participating in each Ser biosynthetic pathway are as follows
The Phosphorylated Pathway of Serine Biosynthesis Is Essential Both for Male Gametophyte and Embryo Development and for Root Growth in Arabidopsis. Borja Cascales-Miñana, et al. Plant Cell. 2013 Jun;25(6):2084-2101. PMC3723614, F1

Schematic Representation of Ser Biosynthesis in Plants and Connections with the Cycle.The enzymes participating in each Ser biosynthetic pathway are as follows. Photorespiratory pathway (glycolate pathway): GDC, Gly decarboxylase; SHMT, Ser hydroxymethyltransferase. Glycerate pathway: PGAP, 3-phosphoglycerate phosphatase; GDH, glycerate dehydrogenase; AH-AT, Ala-hydroxypyruvate aminotransferase. Phosphorylated pathway: PGDH, 3-phosphoglycerate dehydrogenase; PSAT, 3-phosphoserine aminotransferase. Abbreviations used for metabolites are as follows: THF, tetrahydrofolate; 5,10-CH2-THF, 5,10-methylene-tetrahydrofolate; 3-PHP, 3-phosphohydroxypyruvate; 3-PS, 3-phosphoserine.
